Pathway figure: CHIP Regulates AKT/FoxO/Bim Signaling in MCF7 and MCF10A Cells
Paper: CHIP Regulates AKT/FoxO/Bim Signaling in MCF7 and MCF10A Cells. Yanrong Lv, et al. PLoS One. 2013;8(12):e83312. PMC3869759, F6
Possible Homo sapiens genes, matched automatically to the figure's text: PTEN, AKT3, STUB1, BCL2L11, AKT1, AKT2

Caption: Overexpression of CHIP promoted degeneration of PTEN, which can increase the activation of PI3K pathway to promote the phosphorylation of FoxO3. FoxO3 binding to bim and pten promoters was inhibited and Bim and PTEN protein levels were decreased. Cells demonstrated apoptosis resistance, and the phosphorylation of AKT increased significantly. It formed a loop to reduce the PTEN protein level constantly.
